Formal genetic model of pH regulation in A
Regulation of Gene Expression by Ambient pH in Filamentous Fungi and Yeasts. Miguel A. Peñalva, et al. Microbiol Mol Biol Rev. 2002 Sep;66(3):426-446. PMC120796, F1

Formal genetic model of pH regulation in A. nidulans. PacC is synthesized as an inactive form whose activation requires a signal transduced under alkaline pH conditions by the pal signaling pathway. The active form of PacC is a transcriptional repressor of acid-expressed genes, such as pacA and gabA, and a transcriptional activator of alkaline-expressed genes, such as ipnA, prtA, and palD. Mutations inactivating pacC (pacC− or pacC+/−) or the pal signaling pathway lead to absence of expression of alkaline genes and derepression of acidic genes, which results in acidity mimicry. Gain-of-function pacCc mutations bypassing the pal signaling pathway (i.e., leading to active PacC at any ambient pH) result in permanent activation of alkaline genes and superrepression of acidic genes, which leads to alkalinity mimicry.

Possible Homo sapiens genes, matched automatically to the figure's text: PTF1A, PALD1, ERVK-8, ERVK-10, ERVK-9, ERVK-21, ERVK-18, ERVK-25, ERVK-24, ERVK-19, PAM, LRIT1, SHCBP1, PAGR1, SERPINE1, SERPINB2
